MNXR199390: reaction in the MetaNetX namespace

Reaction: 5,6,7,8-tetrahydromethanopterin + acetyl-CoA + 2 an oxidized ferredoxin [iron-sulfur] cluster + H2O = 5-methyl-5,6,7,8-tetrahydromethanopterin + CO2 + 2 a reduced ferredoxin [iron-sulfur] cluster + 2 H(+) + CoA
Mass and charge balanced.
Compounds:
- 5,6,7,8-tetrahydromethanopterin (MNXM1103753; chebi:58103), C30H42N6O16P, charge -3, SMILES C[C@@H]1NC2=C(N[C@H]1[C@@H](C)NC1=CC=C(C[C@H](O)[C@H](O)[C@H](O)CO[C@H]3O[C@H](COP(=O)([O-])O[C@@H](CCC(=O)[O-])C(=O)[O-])[C@@H](O)[C@H]3O)C=C1)C(=O)NC(N)=N2
- acetyl-CoA (MNXM1104266; chebi:57288), C23H34N7O17P3S, charge -4, SMILES CC(=O)SCCNC(=O)CCNC(=O)[C@H](O)C(C)(C)COP(=O)([O-])OP(=O)([O-])OC[C@H]1O[C@@H](N2C=NC3=C2N=CN=C3N)[C@H](O)[C@@H]1OP(=O)([O-])[O-]
- an oxidized ferredoxin [iron-sulfur] cluster (MNXM178; metacycM:Oxidized-ferredoxins), Fe2S2*8, charge 2, SMILES [*][*][Fe+3]1([*][*])[S-2][Fe+3]([*][*])([*][*])[S-2]1
- H2O (WATER; mnx:WATER), H2O, charge 0, SMILES [H]O[H]
- 5-methyl-5,6,7,8-tetrahydromethanopterin (MNXM1103787; chebi:58116), C31H44N6O16P, charge -3, SMILES C[C@@H]1NC2=C(C(=O)NC(N)=N2)N(C)[C@H]1[C@@H](C)NC1=CC=C(C[C@H](O)[C@H](O)[C@H](O)CO[C@H]2O[C@H](COP(=O)([O-])O[C@@H](CCC(=O)[O-])C(=O)[O-])[C@@H](O)[C@H]2O)C=C1
- CO2 (MNXM13; chebi:16526), CO2, charge 0, SMILES O=C=O
- a reduced ferredoxin [iron-sulfur] cluster (MNXM169; metacycM:Reduced-ferredoxins), Fe2S2*8, charge 1, SMILES [*][*][Fe+2]1([*][*])[S-2][Fe+3]([*][*])([*][*])[S-2]1
- H(+) (MNXM1; mnx:PROTON), H, charge 1, SMILES [H+]
- CoA (MNXM727276; chebi:57287), C21H32N7O16P3S, charge -4, SMILES CC(C)(COP(=O)([O-])OP(=O)([O-])OC[C@H]1O[C@@H](N2C=NC3=C2N=CN=C3N)[C@H](O)[C@@H]1OP(=O)([O-])[O-])[C@@H](O)C(=O)NCCC(=O)NCCS
EC numbers: 2.3.3.M4

The same reaction in each source database:
- MetaCyc RXN-22566: tetrahydromethanopterin + acetyl-CoA + H2O + 2 an oxidized ferredoxin [iron-sulfur] cluster <=> 5-methyltetrahydromethanopterin + CO2 + coenzyme A + 2 a reduced ferredoxin [iron-sulfur] cluster + 2 H+
